# Uroporphyrinogen-III synthase (gene UROS, UniProt P10746, HMDBP00357, locus 10q25.2-q26.3); also called Hydroxymethylbilane hydrolyase [cyclizing], UROIIIS, UROS, Uroporphyrinogen-III cosynthase

Organism: Homo sapiens
EC: 4.2.1.75
General function: Involved in uroporphyrinogen-III synthase activity
Specific function: Catalyzes cyclization of the linear tetrapyrrole, hydroxymethylbilane, to the macrocyclic uroporphyrinogen III, the branch point for the various sub-pathways leading to the wide diversity of porphyrins. Porphyrins act as cofactors for a multitude of enzymes that perform a variety of processes within the cell such as methionine synthesis (vitamin B12) or oxygen transport (heme).
Domains: HEM4 (PF02602)

## Reactions
reaction R03165 (experimental data)

## Associated metabolites
Coproporphyrinogen III; Hydroxymethylbilane; Uroporphyrinogen III; Heme; Formyl-CoA; Uroporphyrinogen I; Water

## Pathways
Acute Intermittent Porphyria (SMP00344); Congenital Erythropoietic Porphyria (CEP) or Gunther Disease (SMP00345); Hereditary Coproporphyria (HCP) (SMP00342); Porphyria Variegata (PV) (SMP00346); Porphyrin and chlorophyll metabolism (map00860); Porphyrin Metabolism (SMP00024); protoporphyrin-IX biosynthesis

## Gene Ontology
Biological process: response to antibiotic; cellular response to amine stimulus; cellular response to arsenic-containing substance; heme biosynthetic process; protoporphyrinogen IX biosynthetic process; uroporphyrinogen III biosynthetic process
Cellular component: mitochondrion; cytosol
Function: uroporphyrinogen-iii synthase activity; catalytic activity; lyase activity; hydro-lyase activity; carbon-oxygen lyase activity
Molecular function: uroporphyrinogen-III synthase activity; cofactor binding
Process: tetrapyrrole biosynthetic process; heterocycle biosynthetic process; metabolic process; cellular biosynthetic process; biosynthetic process

## References
PMID 14702039, PMID 15489334, PMID 15164054, PMID 3174619, PMID 11112350, PMID 8829650, PMID 11689424, PMID 2331520, PMID 1733834, PMID 1737856, PMID 7860775, PMID 8655129, PMID 9188670, PMID 9834209, PMID 9803266, PMID 11121156, PMID 12060141, PMID 15304101